WFDC11 (Homo sapiens): relations recorded in Comparative Toxicogenomics Database
Gene-to-gene relations here were derived automatically, often by joining two papers through a shared chemical. They need not mean that one gene acts on the other.

WFDC11 is affected by Arsenic [PMID 25304211]; CGP 52608 [PMID 28238834]; benzo[a]pyrene [PMID 27901495]; butanal [PMID 26079696]; cadmium atom [PMID 35301059]; pentanal [PMID 26079696]; permethrin [PMID 37047231]; valproic acid [PMID 29154799].
WFDC11 is in a complex with RORA.